Category: Ligand
Organism: Homo sapiens
Source: SignaLink function, function

Members (134):
- AGRN, AMH, ANGPT1, ANGPT2, ANGPT4, ANGPTL1, AREG, BDNF, BMP15, BMP2, BMP4, BMP6, BMP7, BMP8B, BTC, CCN3, CNTF, CNTN1, CNTN6, CSF1, CSF2, CSF3, CTF1, DHH, DLL1, DLL3, DLL4, DNER, EFNA1, EFNA2, EFNA3, EFNA4, EFNA5, EFNB1, EFNB2, EFNB3, EGF, EPO, FGF1, FGF10, FGF17, FGF18, FGF2, FGF22, FGF3, FGF4, FGF6, FGF7, FGF8, GDF1
- GDF11, GDF5, GDF6, GDNF, GH1, HBEGF, HGF, IFNA13, IFNG, IFNK, IFNL1, IFNL2, IFNL3, IGF1, IGF2, IHH, IL10, IL10RB, IL11, IL12A, IL13, IL15, IL19, IL1A, IL1B, IL2, IL20, IL21, IL22, IL23A, IL24, IL26, IL27, IL3, IL31, IL36G, IL4, IL5, IL6, IL7, IL9, INHBA, INS, ITGB6, ITGB8, JAG1, JAG2, LEP, LIF, MAML2
- MDK, MFAP2, MFAP5, MST1, NGF, NODAL, NRG2, NRG3, NRG4, NTF3, OSM, PDGFA, PDGFB, PDGFC, PDGFD, PRL, PTN, SHH, TGFA, TGFB1, TGFB2, TGFB3, THPO, TSLP, VEGFB, WNT1, WNT10B, WNT16, WNT2, WNT3A, WNT4, WNT5A, WNT7A, WNT8A